Reaction: a (2E,5Z)-alka-2,5-dienoyl-CoA = a (3E,5Z)-dienoyl-CoA
Not balanced or not checked.
Compounds:
- a (2E,5Z)-alka-2,5-dienoyl-CoA (MNXM13079; metacycM:trans-2-cis-5-dienoyl-CoA), C27H37N7O17P3S*, charge -4, SMILES [*]/C=C\C/C=C/C(=O)SCCNC(=O)CCNC(=O)[C@H](O)C(C)(C)COP(=O)([O-])OP(=O)([O-])OC[C@H]1O[C@@H](N2C=NC3=C2N=CN=C3N)[C@H](O)[C@@H]1OP(=O)([O-])[O-]
- a (3E,5Z)-dienoyl-CoA (MNXM13092; chebi:85110), C27H37N7O17P3S*, charge -4, SMILES [*]/C=C\C=C\CC(=O)SCCNC(=O)CCNC(=O)[C@H](O)C(C)(C)COP(=O)([O-])OP(=O)([O-])OC[C@H]1O[C@@H](N2C=NC3=C2N=CN=C3N)[C@H](O)[C@@H]1OP(=O)([O-])[O-]

The same reaction in each source database:
- MetaCyc: a (2E,5Z)-alka-2,5-dienoyl-CoA <=> a (3E,5Z)-alka-3,5-dienoyl-CoA
- ModelSEED: trans-2-cis-5-dienoyl-CoA = trans-3-cis-5-dienoyl-CoA

Names: RXN-12519.c; Delta(3)-Delta(2)-enoyl-CoA isomerase
EC numbers: 5.3.3.8 (Delta(3)-Delta(2)-enoyl-CoA isomerase)
Source identifiers: MetaCyc RXN-12519, ModelSEED rxn22965
MetaNetX MNXR117604
